Organism: Homo sapiens
Source: CORUM
Cell line: HEK-293T cells
Purification: pull down
Reference: PMID 25466890

Subunits (4):
- AMOT (angiomotin): Angiomotin
- CDH11 (cadherin 11): Cadherin-11
- CTNNB1 (catenin beta 1): Catenin beta-1
- CTNND1 (catenin delta 1): Catenin delta-1

Complex: Amot-cadherin-11-beta-catenin-p120 complex
Synonyms: AMOT-CDH11-CTNNB1-CTNND1 complex
Functions: regulation of cell migration
